DUT
Organism: Homo sapiens

Complexes listed under this subunit:
1. DUT x3 [PDB; PDB:3ehw, PDB:1q5u, PDB:3ara, PDB:2hqu, PDB:3arn, PDB:1q5h]